The Retinoschisin (RS1) Family (TC 8.A.154)

Transporter Classification Database family. Class 8: Accessory Factors Involved in Transport; subclass 8.A: Auxiliary transport proteins. 5 transport systems.

8.A.154.1.1  Retinoschisin (SR1 or XLRS1) of 224 aas and 1 N-terminal TMS. See family description for details for the protein interactions and functions (Schmid et al. 2020).
Example: SR1 of Homo sapiens
Protein: RS1 (O15537) - Retinoschisin - Homo sapiens (Human) - 1 TMS

8.A.154.1.2  Epithelial discoidin domain-containing receptor 1-like (EDDR1L) protein of 449 aas and one C-terminal TMS.
Example: EDDR1L of Sarcoptes scabiei
Protein: KPM02190.1 - epithelial discoidin domain-containing receptor 1-like protein - Sarcoptes scabiei - 1 TMS

8.A.154.1.3  Discoidin, CUB and LCCL domain-containing protein 1-like isoform X3 of 647 aas and 1 TMS.
Example: Discoidin of Archocentrus centrarchus
Protein: XP_030604870.1 - discoidin, CUB and LCCL domain-containing protein 1-like isoform X3 - Archocentrus centrarchus - 1 TMS

8.A.154.1.4  Discoidin domain-containing receptor 2-like isoform X3of 782 aas and two TMSs, N-terminal and central.
Example: DDR2 of Vespa mandarinia
Protein: XP_035721967.1 - discoidin domain-containing receptor 2-like isoform X3 - Vespa mandarinia - 2 TMS

8.A.154.1.5  Contactin-associated protein-like 2b, CPL2b of 1321 aas and 2 TMSs, N- and C-terminal.
Example: CPL2b of Thalassophryne amazonica
Protein: XP_034038246.1 - contactin-associated protein-like 2b - Thalassophryne amazonica - 2 TMS